A compound

Properties
- Formula: C6H8N2O
- Exact mass: 124.0637
- Mol weight: 124.14

Reactions
- N-Methylhistamine + H2O + Oxygen <=> this compound + Ammonia + Hydrogen peroxide (R04674, EC 1.4.3.22, 1.4.3.4)
- this compound + NAD+ + H2O <=> Methylimidazoleacetic acid + NADH + H+ (R04996, EC 1.2.1.5)

Pathways
- Histidine metabolism (map00340)
- Metabolic pathways (map01100)

The compound described above: Methylimidazole acetaldehyde
KEGG compound C05827
Also called: 1-Methylimidazole-4-acetaldehyde; Methylimidazoleacetaldehyde

Cross-references
- CAS: 19639-03-3
- PubChem: 8121
- ChEBI: 28104
- NIKKAJI: J417.576J
